JWS Online model schliemann1

The SBML for this model was obtained from the BioModels database (BioModels ID: BIOMD0000000407) Biomodels notes: The parameter scan for Caspase-3 and NF-kB with TNF ranging from 0.01ng/ml to 100ng/ml is shown in figure 3A of the reference published, and this has been reproduced here. The units in the model are in microMolar. So, the parameter scan was done with TNF ranging from 3.90625e-07microMolar (=0.01ng/ml) to 0.00390625microMolar (=100ng/ml). The plot shows the parameter scan done for 4 different values of TNF (0.0002, 0.00130234, 0.0026043 and 00390625).The model was integrated and simulated using Copasi v4.7 (Build 34). JWS Online curation: This model was curated by reproducing the figures as described in the BioModels Notes. No additional changes were made.

| Name | Definition | |
|---|---|---|
| — | 1e-18 mole | |
| — | 1.0 second^(-1.0) | |
| — | 1e-12 litre | |
| — | 1e-18 mole second^(-1.0) | |
| — | 1e+18 mole^(-1.0) second^(-1.0) | |
| — | 1e+36 mole^(-2.0) second^(-1.0) |
| Id | Name | Spatial dimensions | Size | |
|---|---|---|---|---|
| cytoplasm | — | 3.0 | 3.2 pl | |
| extracellular | — | 3.0 | 1344.0 pl | |
| nucleus | — | 3.0 | 1.056 pl |
| Id | Name | Initial quantity | Compartment | Fixed | |
|---|---|---|---|---|---|
| A20 | A20 | 0.104434 a_mole | cytoplasm | ✘ | |
| A20_mRNA | A20_mRNA | 5.56657e-05 a_mole | nucleus | ✘ | |
| BAR | BAR | 0.28789 a_mole | cytoplasm | ✘ | |
| BAR_Casp8 | BAR:Casp8 | 0.0 a_mole | cytoplasm | ✘ | |
| Casp3 | Casp3 | 0.0 a_mole | cytoplasm | ✘ | |
| Casp6 | Casp6 | 0.0 a_mole | cytoplasm | ✘ | |
| Casp8 | Casp8 | 0.0 a_mole | cytoplasm | ✘ | |
| FADD | FADD | 0.30944 a_mole | cytoplasm | ✘ | |
| FLIP | FLIP | 0.0320472 a_mole | cytoplasm | ✘ | |
| FLIP_mRNA | FLIP_mRNA | 0.000139056 a_mole | nucleus | ✘ | |
| IKK | IKK | 0.64 a_mole | cytoplasm | ✘ | |
| IKKa | IKKa | 0.0 a_mole | cytoplasm | ✘ | |
| IkBa | IkBa | 0.00101518 a_mole | cytoplasm | ✘ | |
| IkBa_N | IkBa_N | 0.0013839 a_mole | nucleus | ✘ | |
| IkBa_NFkB | IkBa:NFkB | 0.0151032 a_mole | cytoplasm | ✘ | |
| IkBa_NFkB_N | IkBa:NFkB_N | 9.00189e-05 a_mole | nucleus | ✘ | |
| IkBa_mRNA | IkBa_mRNA | 5.31517e-05 a_mole | nucleus | ✘ | |
| NFkB | NFkB | 0.000115365 a_mole | cytoplasm | ✘ | |
| NFkB_N | NFkB_N | 0.000691431 a_mole | nucleus | ✘ | |
| PARP | PARP | 1.66667 a_mole | cytoplasm | ✘ | |
| PIkBa | PIkBa | 0.0 a_mole | cytoplasm | ✘ | |
| RIP | RIP | 0.20256 a_mole | cytoplasm | ✘ | |
| TNFR | TNFR | 0.00028 a_mole | cytoplasm | ✘ | |
| TNFRC1 | TNFRC1 | 0.0 a_mole | cytoplasm | ✘ | |
| TNFRC2 | TNFRC2 | 0.0 a_mole | cytoplasm | ✘ | |
| TNFRC2_FLIP | TNFRC2:FLIP | 0.0 a_mole | cytoplasm | ✘ | |
| TNFRC2_FLIP_FLIP | TNFRC2:FLIP:FLIP | 0.0 a_mole | cytoplasm | ✘ | |
| TNFRC2_FLIP_pCasp8 | TNFRC2:FLIP:pCasp8 | 0.0 a_mole | cytoplasm | ✘ | |
| TNFRC2_FLIP_pCasp8_RIP_TRAF2 | TNFRC2:FLIP:pCasp8:RIP:TRAF2 | 0.0 a_mole | cytoplasm | ✘ | |
| TNFRC2_pCasp8 | TNFRC2:pCasp8 | 0.0 a_mole | cytoplasm | ✘ | |
| TNFRC2_pCasp8_pCasp8 | TNFRC2:pCasp8:pCasp8 | 0.0 a_mole | cytoplasm | ✘ | |
| TNFRCint1 | TNFRCint1 | 0.0 a_mole | cytoplasm | ✘ | |
| TNFRCint2 | TNFRCint2 | 0.0 a_mole | cytoplasm | ✘ | |
| TNFRCint3 | TNFRCint3 | 0.0 a_mole | cytoplasm | ✘ | |
| TNFR_E | TNFR_E | 0.005 a_mole | extracellular | ✘ | |
| TNF_E | TNF_E | 0.2688 a_mole | extracellular | ✘ | |
| TNF_TNFR_E | TNF:TNFR_E | 0.0 a_mole | extracellular | ✘ | |
| TNF_TNFR_TRADD | TNF:TNFR:TRADD | 0.0 a_mole | cytoplasm | ✘ | |
| TRADD | TRADD | 0.29344 a_mole | cytoplasm | ✘ | |
| TRAF2 | TRAF2 | 0.33056 a_mole | cytoplasm | ✘ | |
| XIAP | XIAP | 7.83371 a_mole | cytoplasm | ✘ | |
| XIAP_Casp3 | XIAP:Casp3 | 0.0 a_mole | cytoplasm | ✘ | |
| XIAP_mRNA | XIAP_mRNA | 0.000219646 a_mole | nucleus | ✘ | |
| cPARP | cPARP | 0.0 a_mole | cytoplasm | ✘ | |
| pCasp3 | pCasp3 | 0.8 a_mole | cytoplasm | ✘ | |
| pCasp6 | pCasp6 | 0.064 a_mole | cytoplasm | ✘ | |
| pCasp8 | pCasp8 | 3.2 a_mole | cytoplasm | ✘ |

| Definition |
|---|
| Id | Name | Objective coefficient | Reaction Equation and Kinetic Law | Flux bounds | |
|---|---|---|---|---|---|
| J1 | TNFR transport into membrane | TNFR > TNFR_E ka_1 * TNFR | |||
| J10 | TNFR Complex1 degradation | TNFRC1 > ∅ ka_10 * TNFRC1 | |||
| J11 | TNFR Complex2 degradation | TNFRC2 > ∅ ka_11 * TNFRC2 | |||
| J12 | TNFR Complex2~FLIP degradation | TNFRC2_FLIP > ∅ ka_12 * TNFRC2_FLIP | |||
| J13 | TNFR Complex2~FLIP~FLIP degradation | TNFRC2_FLIP_FLIP > ∅ ka_13 * TNFRC2_FLIP_FLIP | |||
| J14 | TNFR Complex2~Procaspase-8 degradation | TNFRC2_pCasp8 > ∅ ka_14 * TNFRC2_pCasp8 | |||
| J15 | TNFR Complex2~Procaspase-8~Procaspase-8 degradation | TNFRC2_pCasp8_pCasp8 > ∅ ka_15 * TNFRC2_pCasp8_pCasp8 | |||
| J16 | TNFR Complex2~FLIP~Procaspase-8 degradation | TNFRC2_FLIP_pCasp8 > ∅ ka_16 * TNFRC2_FLIP_pCasp8 | |||
| J17 | TNFR Complex2~FLIP~Procaspase-8~RIP~TRAF2 degradation | TNFRC2_FLIP_pCasp8_RIP_TRAF2 > ∅ ka_17 * TNFRC2_FLIP_pCasp8_RIP_TRAF2 | |||
| J18 | TNF~TNFR binding and release | TNFR_E + TNF_E = TNF_TNFR_E ka_18 * TNFR_E * TNF_E - kd_18 * TNF_TNFR_E | |||
| J19 | TNF~TNFR~TRADD building | TNF_TNFR_E + TRADD > TNF_TNFR_TRADD ka_19 * TNF_TNFR_E * TRADD | |||
| J2 | TNFR production | ∅ > TNFR ka_2 | |||
| J20 | TNFR Complex1 building | RIP + TRAF2 + TNF_TNFR_TRADD > TNFRC1 ka_20 * RIP * TRAF2 * TNF_TNFR_TRADD | |||
| J21 | Receptor internalisation step1 | TNFRC1 > TNFRCint1 ka_21 * TNFRC1 | |||
| J22 | Receptor internalisation step2 | TNFRCint1 > RIP + TRAF2 + TNFRCint2 ka_22 * TNFRCint1 | |||
| J23 | Receptor internalisation step3 | {2.0}FADD + TNFRCint2 > TNFRCint3 ka_23 * pow(FADD, 2) * TNFRCint2 | |||
| J24 | Receptor internalisation step4 | TNFRCint3 > TNFRC2 ka_24 * TNFRCint3 | |||
| J25 | FLIP recruitment to TNFR Complex2 | TNFRC2 + FLIP > TNFRC2_FLIP ka_25 * TNFRC2 * FLIP | |||
| J26 | FLIP recruitment to TNFR Complex2~FLIP | FLIP + TNFRC2_FLIP > TNFRC2_FLIP_FLIP ka_26 * FLIP * TNFRC2_FLIP | |||
| J27 | Procaspase-8 recruitment to TNFR Complex2 | TNFRC2 + pCasp8 > TNFRC2_pCasp8 ka_27 * TNFRC2 * pCasp8 | |||
| J28 | Procaspase-8 recruitment to TNFR Complex2~Procaspase-8 | TNFRC2_pCasp8 + pCasp8 > TNFRC2_pCasp8_pCasp8 ka_28 * TNFRC2_pCasp8 * pCasp8 | |||
| J29 | Caspase-8 activation by TNFR Complex2 | TNFRC2_pCasp8_pCasp8 > TNFRC2 + Casp8 ka_29 * TNFRC2_pCasp8_pCasp8 | |||
| J3 | TNFR degradation | TNFR_E > ∅ ka_3 * TNFR_E | |||
| J30 | FLIP recruitment to TNFR Complex2~Procaspase-8 | FLIP + TNFRC2_pCasp8 > TNFRC2_FLIP_pCasp8 ka_30 * FLIP * TNFRC2_pCasp8 | |||
| J31 | Procaspase-8 recruitment to TNFR Complex2~FLIP | TNFRC2_FLIP + pCasp8 > TNFRC2_FLIP_pCasp8 ka_31 * TNFRC2_FLIP * pCasp8 | |||
| J32 | Caspase-8 activation by TNFR Complex2~FLIP~Procaspase-8 | TNFRC2_FLIP_pCasp8 > TNFRC2 + Casp8 ka_32 * TNFRC2_FLIP_pCasp8 | |||
| J33 | RIP~TRAF2 recruitment at TNFR Complex2~FLIP~Procaspase-8 | RIP + TRAF2 + TNFRC2_FLIP_pCasp8 > TNFRC2_FLIP_pCasp8_RIP_TRAF2 ka_33 * RIP * TRAF2 * TNFRC2_FLIP_pCasp8 | |||
| J34 | IKK activation by TNFR Complex2~FLIP~Procaspase-8~RIP~TRAF2 | IKK > IKKa ka_34 * TNFRC2_FLIP_pCasp8_RIP_TRAF2 * IKK | |||
| J35 | IKK turnover | ∅ = IKK ka_35 - kd_35 * IKK | |||
| J36 | NF-kappaB turnover | ∅ = NFkB ka_36 - kd_36 * NFkB | |||
| J37 | FLIP turnover | ∅ = FLIP ka_37 - kd_37 * FLIP | |||
| J38 | XIAP turnover | ∅ = XIAP ka_38 - kd_38 * XIAP | |||
| J39 | A20 turnover | ∅ = A20 ka_39 - kd_39 * A20 | |||
| J4 | RIP turnover | ∅ = RIP ka_4 - kd_4 * RIP | |||
| J40 | IKK* degradation | IKKa > ∅ ka_40 * IKKa | |||
| J41 | IkappaBalpha~NF-kappaB complex degradation | IkBa_NFkB > ∅ ka_41 * IkBa_NFkB | |||
| J42 | nuclear NF-kappaB degradation | NFkB_N > ∅ ka_42 * NFkB_N | |||
| J43 | IkappaBalpha-mRNA degradation | IkBa_mRNA > ∅ ka_43 * IkBa_mRNA | |||
| J44 | IkappaBalpha degradation | IkBa > ∅ ka_44 * IkBa | |||
| J45 | free nuclear IkappaBalpha degradation | IkBa_N > ∅ ka_45 * IkBa_N | |||
| J46 | nuclear IkappaBalpha~NF-kappaB complex degradation | IkBa_NFkB_N > ∅ ka_46 * IkBa_NFkB_N | |||
| J47 | P-IkappaBa degradation | PIkBa > ∅ ka_47 * PIkBa | |||
| J48 | A20-mRNA degradation | A20_mRNA > ∅ ka_48 * A20_mRNA | |||
| J49 | XIAP-mRNA degradation | XIAP_mRNA > ∅ ka_49 * XIAP_mRNA | |||
| J5 | TRADD turnover | ∅ = TRADD ka_5 - kd_5 * TRADD | |||
| J50 | FLIP-mRNA degradation | FLIP_mRNA > ∅ ka_50 * FLIP_mRNA | |||
| J51 | IKK activation by TNFR Complex1 | IKK > IKKa ka_51 * TNFRC1 * IKK | |||
| J52 | IKK* inactivation | IKKa > IKK ka_52 * IKKa | |||
| J53 | TNFR Complex1 inactivation by A20 | TNFRC1 > TRAF2 + TNF_TNFR_TRADD ka_53 * TNFRC1 * A20 | |||
| J54 | IkappaBalpha NF-kappaB association | NFkB + IkBa > IkBa_NFkB ka_54 * NFkB * IkBa | |||
| J55 | release and degradation of bound IkappaBalpha | IkBa_NFkB > NFkB + PIkBa ka_55 * IKKa * IkBa_NFkB | |||
| J56 | NF-kappaB nuclear translocation | NFkB > NFkB_N ka_56 * NFkB | |||
| J57 | IkappaBalpha-mRNA transcription | ∅ > IkBa_mRNA ka_57 * NFkB_N | |||
| J58 | IkappaBalpha translation | ∅ > IkBa ka_58 * IkBa_mRNA | |||
| J59 | IkappaBalpha nuclear translocation | IkBa = IkBa_N ka_59 * IkBa - kd_59 * IkBa_N | |||
| J6 | TRAF2 turnover | ∅ = TRAF2 ka_6 - kd_6 * TRAF2 | |||
| J60 | IkappaBalpha binding NF-kappaB in nucleus | NFkB_N + IkBa_N > IkBa_NFkB_N ka_60 * NFkB_N * IkBa_N | |||
| J61 | IkappaBalpha_NF-kappaB N-C export | IkBa_NFkB_N > IkBa_NFkB ka_61 * IkBa_NFkB_N | |||
| J62 | A20-mRNA transcription | ∅ > A20_mRNA ka_62 * NFkB_N | |||
| J63 | A20 translation | ∅ > A20 ka_63 * A20_mRNA | |||
| J64 | XIAP-mRNA transcription | ∅ > XIAP_mRNA ka_64 * NFkB_N | |||
| J65 | XIAP translation | ∅ > XIAP ka_65 * XIAP_mRNA | |||
| J66 | FLIP-mRNA transcription | ∅ > FLIP_mRNA ka_66 * NFkB_N | |||
| J67 | FLIP translation | ∅ > FLIP ka_67 * FLIP_mRNA | |||
| J68 | Procaspase-8 turnover | ∅ = pCasp8 ka_68 - kd_68 * pCasp8 | |||
| J69 | Procaspase-3 turnover | ∅ = pCasp3 ka_69 - kd_69 * pCasp3 | |||
| J7 | FADD turnover | ∅ = FADD ka_7 - kd_7 * FADD | |||
| J70 | Procaspase-6 turnover | ∅ = pCasp6 ka_70 - kd_70 * pCasp6 | |||
| J71 | Caspase-8 degradation | Casp8 > ∅ ka_71 * Casp8 | |||
| J72 | Caspase-3 degradation | Casp3 > ∅ ka_72 * Casp3 | |||
| J73 | Caspase-6 degradation | Casp6 > ∅ ka_73 * Casp6 | |||
| J74 | XIAP~Caspase-3 complex degradation | XIAP_Casp3 > ∅ ka_74 * XIAP_Casp3 | |||
| J75 | BAR turnover | ∅ = BAR ka_75 - kd_75 * BAR | |||
| J76 | BAR~Caspase-8 complex degradation | BAR_Casp8 > ∅ ka_76 * BAR_Casp8 | |||
| J77 | PARP turnover | PARP = ∅ ka_77 * PARP - kd_77 | |||
| J78 | CPARP degradation | cPARP > ∅ ka_78 * cPARP | |||
| J79 | Caspase-3 activation | pCasp3 > Casp3 ka_79 * pCasp3 * Casp8 | |||
| J8 | TNF~TNFR degradation | TNF_TNFR_E > ∅ ka_8 * TNF_TNFR_E | |||
| J80 | Caspase-6 activation | pCasp6 > Casp6 ka_80 * pCasp6 * Casp3 | |||
| J81 | Caspase-8 activation | pCasp8 > Casp8 ka_81 * pCasp8 * Casp6 | |||
| J82 | XIAP~Caspase-3 complex formation | XIAP + Casp3 = XIAP_Casp3 ka_82 * XIAP * Casp3 - kd_82 * XIAP_Casp3 | |||
| J83 | XIAP degradation due to Caspase-3 | XIAP > ∅ ka_83 * XIAP * Casp3 | |||
| J84 | XIAP~Caspase-3 complex breakup | XIAP_Casp3 > XIAP ka_84 * XIAP_Casp3 | |||
| J85 | negative feedback loop Caspase-3 on TNFR Complex1 | RIP > ∅ ka_85 * RIP * Casp3 | |||
| J86 | FLIP degradation by Caspase-3 | FLIP > ∅ ka_86 * FLIP * Casp3 | |||
| J87 | PARP cleavage as Casp3 substrate | PARP > cPARP ka_87 * Casp3 * PARP | |||
| J88 | BAR~Caspase-8 complex formation | BAR + Casp8 = BAR_Casp8 ka_88 * BAR * Casp8 - kd_88 * BAR_Casp8 | |||
| J9 | TNF:TNFR:TRADD degradation | TNF_TNFR_TRADD > ∅ ka_9 * TNF_TNFR_TRADD |
| Id | Value |
|---|
| Id | Value | Reaction | |
|---|---|---|---|
| ka_1 | 0.001 per_second | J1 (TNFR transport into membrane) | |
| ka_2 | 2.8e-07 a_mole_per_second | J2 (TNFR production) | |
| ka_3 | 5.6e-05 per_second | J3 (TNFR degradation) | |
| ka_4 | 2.0256e-05 a_mole_per_second | J4 (RIP turnover) | |
| kd_4 | 0.0001 per_second | J4 (RIP turnover) | |
| ka_5 | 2.9344e-05 a_mole_per_second | J5 (TRADD turnover) | |
| kd_5 | 0.0001 per_second | J5 (TRADD turnover) | |
| ka_6 | 3.3056e-05 a_mole_per_second | J6 (TRAF2 turnover) | |
| kd_6 | 0.0001 per_second | J6 (TRAF2 turnover) | |
| ka_7 | 3.0944e-05 a_mole_per_second | J7 (FADD turnover) | |
| kd_7 | 0.0001 per_second | J7 (FADD turnover) | |
| ka_8 | 5.6e-05 per_second | J8 (TNF~TNFR degradation) | |
| ka_9 | 0.02352 per_second | J9 (TNF:TNFR:TRADD degradation) | |
| ka_10 | 5.6e-05 per_second | J10 (TNFR Complex1 degradation) | |
| ka_11 | 5.6e-05 per_second | J11 (TNFR Complex2 degradation) | |
| ka_12 | 5.6e-05 per_second | J12 (TNFR Complex2~FLIP degradation) | |
| ka_13 | 5.6e-05 per_second | J13 (TNFR Complex2~FLIP~FLIP degradation) | |
| ka_14 | 5.6e-05 per_second | J14 (TNFR Complex2~Procaspase-8 degradation) | |
| ka_15 | 5.6e-05 per_second | J15 (TNFR Complex2~Procaspase-8~Procaspase-8 degradation) | |
| ka_16 | 5.6e-05 per_second | J16 (TNFR Complex2~FLIP~Procaspase-8 degradation) | |
| ka_17 | 5.6e-05 per_second | J17 (TNFR Complex2~FLIP~Procaspase-8~RIP~TRAF2 degradation) | |
| ka_18 | 0.00953471 per_a_mole_per_second | J18 (TNF~TNFR binding and release) | |
| kd_18 | 6.60377e-05 per_second | J18 (TNF~TNFR binding and release) | |
| ka_19 | 0.00427827 per_a_mole_per_second | J19 (TNF~TNFR~TRADD building) | |
| ka_20 | 0.0976562 per_a_mole_squared_per_second | J20 (TNFR Complex1 building) | |
| ka_21 | 0.001135 per_second | J21 (Receptor internalisation step1) | |
| ka_22 | 0.001135 per_second | J22 (Receptor internalisation step2) | |
| ka_23 | 0.0118534 per_a_mole_squared_per_second | J23 (Receptor internalisation step3) | |
| ka_24 | 0.1135 per_second | J24 (Receptor internalisation step4) | |
| ka_25 | 0.3125 per_a_mole_per_second | J25 (FLIP recruitment to TNFR Complex2) | |
| ka_26 | 0.3125 per_a_mole_per_second | J26 (FLIP recruitment to TNFR Complex2~FLIP) | |
| ka_27 | 0.03125 per_a_mole_per_second | J27 (Procaspase-8 recruitment to TNFR Complex2) | |
| ka_28 | 0.03125 per_a_mole_per_second | J28 (Procaspase-8 recruitment to TNFR Complex2~Procaspase-8) | |
| ka_29 | 0.45 per_second | J29 (Caspase-8 activation by TNFR Complex2) | |
| ka_30 | 0.3125 per_a_mole_per_second | J30 (FLIP recruitment to TNFR Complex2~Procaspase-8) | |
| ka_31 | 0.3125 per_a_mole_per_second | J31 (Procaspase-8 recruitment to TNFR Complex2~FLIP) | |
| ka_32 | 0.3 per_second | J32 (Caspase-8 activation by TNFR Complex2~FLIP~Procaspase-8) | |
| ka_33 | 0.00976562 per_a_mole_squared_per_second | J33 (RIP~TRAF2 recruitment at TNFR Complex2~FLIP~Procaspase-8) | |
| ka_34 | 0.03125 per_a_mole_per_second | J34 (IKK activation by TNFR Complex2~FLIP~Procaspase-8~RIP~TRAF2) | |
| ka_35 | 6.4e-05 a_mole_per_second | J35 (IKK turnover) | |
| kd_35 | 0.0001 per_second | J35 (IKK turnover) | |
| ka_36 | 1.6e-06 a_mole_per_second | J36 (NF-kappaB turnover) | |
| kd_36 | 0.0001 per_second | J36 (NF-kappaB turnover) | |
| ka_37 | 2.24902e-06 a_mole_per_second | J37 (FLIP turnover) | |
| kd_37 | 0.0001 per_second | J37 (FLIP turnover) | |
| ka_38 | 0.000772256 a_mole_per_second | J38 (XIAP turnover) | |
| kd_38 | 0.0001 per_second | J38 (XIAP turnover) | |
| ka_39 | 9.6e-06 a_mole_per_second | J39 (A20 turnover) | |
| kd_39 | 0.0001 per_second | J39 (A20 turnover) | |
| ka_40 | 0.0001 per_second | J40 (IKK* degradation) | |
| ka_41 | 0.0001 per_second | J41 (IkappaBalpha~NF-kappaB complex degradation) | |
| ka_42 | 0.0001 per_second | J42 (nuclear NF-kappaB degradation) | |
| ka_43 | 0.000394201 per_second | J43 (IkappaBalpha-mRNA degradation) | |
| ka_44 | 0.00154022 per_second | J44 (IkappaBalpha degradation) | |
| ka_45 | 0.0001 per_second | J45 (free nuclear IkappaBalpha degradation) | |
| ka_46 | 0.0001 per_second | J46 (nuclear IkappaBalpha~NF-kappaB complex degradation) | |
| ka_47 | 0.0115517 per_second | J47 (P-IkappaBa degradation) | |
| ka_48 | 0.000470498 per_second | J48 (A20-mRNA degradation) | |
| ka_49 | 0.000104931 per_second | J49 (XIAP-mRNA degradation) | |
| ka_50 | 0.000165744 per_second | J50 (FLIP-mRNA degradation) | |
| ka_51 | 93.75 per_a_mole_per_second | J51 (IKK activation by TNFR Complex1) | |
| ka_52 | 0.1 per_second | J52 (IKK* inactivation) | |
| ka_53 | 0.00625 per_a_mole_per_second | J53 (TNFR Complex1 inactivation by A20) | |
| ka_54 | 1.25 per_a_mole_per_second | J54 (IkappaBalpha NF-kappaB association) | |
| ka_55 | 0.104167 per_a_mole_per_second | J55 (release and degradation of bound IkappaBalpha) | |
| ka_56 | 0.0125 per_second | J56 (NF-kappaB nuclear translocation) | |
| ka_57 | 3.0303e-05 per_second | J57 (IkappaBalpha-mRNA transcription) | |
| ka_58 | 0.0606061 per_second | J58 (IkappaBalpha translation) | |
| ka_59 | 0.005 per_second | J59 (IkappaBalpha nuclear translocation) | |
| kd_59 | 0.00257576 per_second | J59 (IkappaBalpha nuclear translocation) | |
| ka_60 | 1.4348 per_a_mole_per_second | J60 (IkappaBalpha binding NF-kappaB in nucleus) | |
| ka_61 | 0.0151515 per_second | J61 (IkappaBalpha_NF-kappaB N-C export) | |
| ka_62 | 3.78788e-05 per_second | J62 (A20-mRNA transcription) | |
| ka_63 | 0.0151515 per_second | J63 (A20 translation) | |
| ka_64 | 3.33333e-05 per_second | J64 (XIAP-mRNA transcription) | |
| ka_65 | 0.0506061 per_second | J65 (XIAP translation) | |
| ka_66 | 3.33333e-05 per_second | J66 (FLIP-mRNA transcription) | |
| ka_67 | 0.00687273 per_second | J67 (FLIP translation) | |
| ka_68 | 0.000197531 a_mole_per_second | J68 (Procaspase-8 turnover) | |
| kd_68 | 6.17284e-05 per_second | J68 (Procaspase-8 turnover) | |
| ka_69 | 4.93827e-05 a_mole_per_second | J69 (Procaspase-3 turnover) | |
| kd_69 | 6.17284e-05 per_second | J69 (Procaspase-3 turnover) | |
| ka_70 | 3.95062e-06 a_mole_per_second | J70 (Procaspase-6 turnover) | |
| kd_70 | 6.17284e-05 per_second | J70 (Procaspase-6 turnover) | |
| ka_71 | 5.78704e-05 per_second | J71 (Caspase-8 degradation) | |
| ka_72 | 5.78704e-05 per_second | J72 (Caspase-3 degradation) | |
| ka_73 | 5.78704e-05 per_second | J73 (Caspase-6 degradation) | |
| ka_74 | 5.78704e-05 per_second | J74 (XIAP~Caspase-3 complex degradation) | |
| ka_75 | 1.66603e-06 a_mole_per_second | J75 (BAR turnover) | |
| kd_75 | 5.78704e-06 per_second | J75 (BAR turnover) | |
| ka_76 | 5.78704e-05 per_second | J76 (BAR~Caspase-8 complex degradation) | |
| ka_77 | 5.78704e-06 per_second | J77 (PARP turnover) | |
| kd_77 | 9.64506e-06 a_mole_per_second | J77 (PARP turnover) | |
| ka_78 | 5.78704e-06 per_second | J78 (CPARP degradation) | |
| ka_79 | 0.015625 per_a_mole_per_second | J79 (Caspase-3 activation) | |
| ka_80 | 0.009375 per_a_mole_per_second | J80 (Caspase-6 activation) | |
| ka_81 | 0.0015625 per_a_mole_per_second | J81 (Caspase-8 activation) | |
| ka_82 | 0.625 per_a_mole_per_second | J82 (XIAP~Caspase-3 complex formation) | |
| kd_82 | 0.001 per_second | J82 (XIAP~Caspase-3 complex formation) | |
| ka_83 | 1.875 per_a_mole_per_second | J83 (XIAP degradation due to Caspase-3) | |
| ka_84 | 5e-05 per_second | J84 (XIAP~Caspase-3 complex breakup) | |
| ka_85 | 0.15625 per_a_mole_per_second | J85 (negative feedback loop Caspase-3 on TNFR Complex1) | |
| ka_86 | 0.15625 per_a_mole_per_second | J86 (FLIP degradation by Caspase-3) | |
| ka_87 | 0.1875 per_a_mole_per_second | J87 (PARP cleavage as Casp3 substrate) | |
| ka_88 | 0.520833 per_a_mole_per_second | J88 (BAR~Caspase-8 complex formation) | |
| kd_88 | 0.001 per_second | J88 (BAR~Caspase-8 complex formation) |
| Definition |
|---|
| Definition |
|---|
| Definition |
|---|
| Definition |
|---|
| Trigger | Assignments |
|---|